Ybx1 (MGI:MGI:99146)
GO-CAM causal activity model. Organism: Mus musculus.

Annotated activities:
- Ybx1 has chromatin binding; input Trp53 [PMID 24788519]
- Ybx1 acts causally upstream of or within in utero embryonic development [PMID 16954378]
- Ybx1 acts causally upstream of or within negative regulation of striated muscle cell differentiation [PMID 20004191]
- Ybx1 acts causally upstream of or within negative regulation of transcription by RNA polymerase II [PMID 20004191]
- Ybx1 acts causally upstream of or within cellular response to interleukin-7 [PMID 29581031]
- Ybx1 has protein binding [PMID 20004191]
- Ybx1 has protein binding; input Pcbp2 [PMID 8871564]
- Ybx1 has protein binding; input Npm1 [PMID 15596447]
- Ybx1 has single-stranded DNA binding [PMID 15282343]
Other statements:
- Ybx1 (located in cytoplasm) [PMID 20004191]
- Ybx1 (located in nucleus) [PMID 20004191]